7,8-dihydroneopterin triphosphate biosynthesis in Vesicomyosocius okutanii subsp. Calyptogena okutanii (strain HA)

Class: Cofactor biosynthesis

Sub-pathway: 7,8-dihydroneopterin triphosphate from GTP
Step 1 of 1: GTP cyclohydrolase FolE2, gene folE2 (COSY_0286), UniProt A5CXA1, EC 3.5.4.16
  GTP + H2O = 7,8-dihydroneopterin 3'-triphosphate + formate + H(+) [RHEA:17473]
  Function: Converts GTP to 7,8-dihydroneopterin triphosphate.
  Evidence for the pathway: by sequence model
